Granisetron
Mus musculus, Comparative Toxicogenomics Database, MeSH D017829

Interactions in context:
- Granisetron inhibits the reaction [Serotonin promotes the reaction [Dextran Sulfate results in increased expression of IL1B protein]] (PMID 30611738)
- Granisetron inhibits the reaction [Serotonin promotes the reaction [Dextran Sulfate results in increased expression of IL6 protein]] (PMID 30611738)
- Granisetron inhibits the reaction [Serotonin promotes the reaction [Dextran Sulfate results in increased activity of MPO protein]] (PMID 30611738)
- Granisetron inhibits the reaction [Serotonin promotes the reaction [Dextran Sulfate results in decreased expression of NAPEPLD protein]] (PMID 30611738)
- Granisetron inhibits the reaction [Serotonin inhibits the reaction [Dextran Sulfate results in increased expression of TPH1 protein]] (PMID 30611738)

Effects on cell and tissue processes:
- Granisetron inhibits the reaction [Serotonin results in decreased eating behavior] (PMID 30336258)
- Granisetron inhibits the reaction [T-2 Toxin results in decreased eating behavior] (PMID 30336258)
